Compound: 3'-Ribonucleotide
KEGG compound C02508
Also called: 3'-Phosphomononucleotides; 3'-Nucleoside monophosphate

Properties
Formula: C5H10O7PR

Reactions
3'-Ribonucleotide + H2O <=> Ribonucleoside + Orthophosphate (R03060, EC 3.1.3.6)

Comment
Generic compound in reaction hierarchy

Cross-references
PubChem: 5520
ChEBI: 37009
